YPT11 is a GTPase involved in ER and mitochondrial inheritance
Organism: Saccharomyces cerevisiae S288C
Type: Gene Ontology causal activity model
Gene products: YPT11

Activities:
1. GTPase activity, enabled by YPT11 [sequence alignment: PMID 23427260]
   occurs in: mitochondrion [PMID 23427260]
   part of: mitochondrion inheritance [PMID 18245340, PMID 23427260]
2. GTPase activity, enabled by YPT11 [sequence alignment: PMID 23427260]
   part of: endoplasmic reticulum inheritance [PMID 16980630, PMID 23427260]